RHEA:44396: 1-heptadecanoyl-sn-glycero-3-phosphate + hexadecanoyl-CoA = 1-heptadecanoyl-2-hexadecanoyl-sn-glycero-3-phosphate + CoA

Left side:
- 1-heptadecanoyl-sn-glycero-3-phosphate [1-heptadecanoyl-sn-glycero-3-phosphate(2−)]: CHEBI:74554; formula C20H39O7P, charge -2; SMILES CCCCCCCCCCCCCCCCC(=O)OC[C@@H](O)COP(=O)([O-])[O-]
- hexadecanoyl-CoA [palmitoyl-CoA(4−)]: CHEBI:57379; formula C37H62N7O17P3S, charge -4; SMILES CCCCCCCCCCCCCCCC(=O)SCCNC(=O)CCNC(=O)[C@H](O)C(C)(C)COP(=O)([O-])OP(=O)([O-])OC[C@H]1O[C@@H](n2cnc3c(N)ncnc32)[C@H](O)[C@@H]1OP(=O)([O-])[O-]
Right side:
- 1-heptadecanoyl-2-hexadecanoyl-sn-glycero-3-phosphate [1-heptadecanoyl-2-palmitoyl-sn-glycero-3-phosphate(2−)]: CHEBI:84430; formula C36H69O8P, charge -2; SMILES CCCCCCCCCCCCCCCCC(=O)OC[C@H](COP(=O)([O-])[O-])OC(=O)CCCCCCCCCCCCCCC
- CoA [coenzyme A(4−)]: CHEBI:57287; formula C21H32N7O16P3S, charge -4; SMILES CC(C)(COP(=O)([O-])OP(=O)([O-])OC[C@H]1O[C@@H](n2cnc3c(N)ncnc32)[C@H](O)[C@@H]1OP(=O)([O-])[O-])[C@@H](O)C(=O)NCCC(=O)NCCS
Reaction SMILES (left to right): CCCCCCCCCCCCCCCCC(=O)OC[C@@H](O)COP(=O)([O-])[O-].CCCCCCCCCCCCCCCC(=O)SCCNC(=O)CCNC(=O)[C@H](O)C(C)(C)COP(=O)([O-])OP(=O)([O-])OC[C@H]1O[C@@H](N2C=NC3=C2N=CN=C3N)[C@H](O)[C@@H]1OP(=O)([O-])[O-]>>CCCCCCCCCCCCCCCCC(=O)OC[C@H](COP(=O)([O-])[O-])OC(=O)CCCCCCCCCCCCCCC.CC(C)(COP(=O)([O-])OP(=O)([O-])OC[C@H]1O[C@@H](N2C=NC3=C2N=CN=C3N)[C@H](O)[C@@H]1OP(=O)([O-])[O-])[C@@H](O)C(=O)NCCC(=O)NCCS
Status: approved, chemically balanced.

Enzymes curated in Swiss-Prot (1 proteins, 1 organisms):
- Saccharomyces cerevisiae (strain ATCC 204508 / S288c) (Baker's yeast): CST26, 2-acyl-1-lysophosphatidylinositol acyltransferase (P38226; physiological direction left-to-right; experimental; PMID:20694142)

Literature: PMID:20694142
